Relations of Homo sapiens GNPAT in HumanCyc, through Pathway Commons
These relations were computed from reaction records, so a cited paper may support only one of the underlying steps.

GNPAT catalyses a step that follows the step catalysed by ACSBG1 [PMID 9536089]; ACSBG2 [PMID 9536089]; ACSL1 [PMID 9536089, 10548543]; ACSL3 [PMID 9536089]; ALDOA [PMID 2649152, 3355497, 6696436, 7717389, 8186247, 9536089 and 1 more]; ALDOB [PMID 805723, 2469152, 2649152, 2996495, 3355497, 5353106 and 15 more]; ALDOC [PMID 2996495, 3355497, 4982047, 6284103, 6298387, 6696436 and 7 more]; CPT1A [PMID 9536089, 9691089]; CPT1B [PMID 9344464, 9536089]; CPT1C [PMID 9536089]; CPT2 [PMID 1528846, 9536089]; SLC27A2 [PMID 9536089]; TKFC [PMID 4688871, 9536089]; TPI1 [PMID 999838, 6434534, 8186247, 8571957, 9536089, 10553003 and 1 more].
GNPAT catalyses a step that precedes the step catalysed by AACS [PMID 7061490, 8186247, 9459311, 9536089, 10553003, 10843999 and 3 more]; ABHD14B [PMID 9536089, 31478652]; ACAA1 [PMID 1679347, 3821403, 6766863, 7487879, 7649996, 7775433 and 34 more]; ACAA2 [PMID 9536089, 18371312]; ACAT1 [PMID 5725512, 9536089, 17371050]; ACAT2 [PMID 9459311, 9536089, 15733928]; ACLY [PMID 1371749, 2295639, 8186247, 9459311, 9536089, 10553003 and 7 more]; ACSBG1 [PMID 8186247, 9536089, 10553003, 10954726, 12975357, 16371355]; ACSBG2 [PMID 8186247, 9459311, 9536089, 10553003, 10954726, 12975357 and 3 more]; ACSF3 [PMID 9536089, 21846720]; ACSL1 [PMID 1531127, 8186247, 9459311, 9536089, 9784915, 10479480 and 9 more]; ACSL3 [PMID 1531127, 8186247, 9459311, 9536089, 9784915, 10479480 and 13 more]; ACSL6 [PMID 8186247, 9536089, 10548543, 10553003, 15655248, 17379924 and 1 more]; ACSM1 [PMID 9536089, 10434065, 11470804]; ACSM3 [PMID 9536089]; ACSM4 [PMID 9536089]; ACSM5 [PMID 9536089]; ACSM6 [PMID 9536089]; ACSS1 [PMID 9536089]; ACSS2 [PMID 8186247, 9459311, 9536089, 10553003, 10843999, 12623130]; ACSS3 [PMID 9536089]; ALDH1B1 [PMID 9536089]; ALDH3A1 [PMID 6884990, 9459311, 9536089, 12810727]; ALDH3B1 [PMID 6884990, 9459311, 9536089, 12810727]; ALDH3B2 [PMID 6884990, 9459311, 9536089, 12810727].
GNPAT catalyses a step that precedes the step catalysed by ALDH6A1 [PMID 1527093, 9536089, 10947204]; BCKDHA [PMID 2365818, 3718468, 9536089, 9621512]; BCKDHB [PMID 2365818, 3718468, 9536089, 9621512]; CPT1A [PMID 44, 3955080, 7551818, 7977144, 8214594, 8491807 and 31 more]; CPT1B [PMID 44, 3955080, 7551818, 7977144, 8214594, 8491807 and 31 more]; CPT1C [PMID 44, 3955080, 7551818, 7977144, 8214594, 8491807 and 30 more]; CPT2 [PMID 44, 1528846, 3955080, 7551818, 7977144, 8214594 and 31 more]; DBT [PMID 2365818, 3718468, 9536089, 9621512]; DHTKD1 [PMID 9536089, 23141293]; DLD [PMID 2365818, 3718468, 9536089, 9621512]; HADHB [PMID 7639525, 9536089]; SCP2 [PMID 1703300, 8186247, 8656081, 9245689, 9459311, 9536089 and 6 more]; SLC27A2 [PMID 8186247, 9459311, 9536089, 9784915, 10198260, 10215861 and 16 more]; SLC27A4 [PMID 9, 2009, 9459311, 9536089, 10518211, 12856180 and 6 more]; SLC27A5 [PMID 8186247, 9459311, 9536089, 10479480, 10553003, 10749848 and 5 more].